Equation: 5-dehydro-6-demethoxy-6-hydroxyfumagillol + S-adenosyl-L-methionine = 5-dehydrofumagillol + S-adenosyl-L-homocysteine + H(+)
Participants:
- 5-dehydro-6-demethoxy-6-hydroxyfumagillol: CHEBI:193518; formula C15H22O4, charge 0; SMILES CC(C)=CC[C@H]1O[C@]1(C)[C@H]1[C@H](O)C(=O)CC[C@]12CO2
- S-adenosyl-L-methionine [S-adenosyl-L-methionine zwitterion]: CHEBI:59789; formula C15H23N6O5S, charge 1; SMILES C[S+](CC[C@H]([NH3+])C(=O)[O-])C[C@H]1O[C@@H](n2cnc3c(N)ncnc32)[C@H](O)[C@@H]1O
- 5-dehydrofumagillol: CHEBI:193165; formula C16H24O4, charge 0; SMILES CO[C@@H]1C(=O)CC[C@]2(CO2)[C@H]1[C@@]1(C)O[C@@H]1CC=C(C)C
- S-adenosyl-L-homocysteine [S-adenosyl-L-homocysteine zwitterion]: CHEBI:57856; formula C14H20N6O5S, charge 0; SMILES Nc1ncnc2c1ncn2[C@@H]1O[C@H](CSCC[C@H]([NH3+])C(=O)[O-])[C@@H](O)[C@H]1O
- H(+) [hydron]: CHEBI:15378; formula H, charge 1; SMILES [H+]
Reaction SMILES (left to right): [H][C@]1([C@@]2(C)O[C@]2([H])CC=C(C)C)[C@H](O)C(=O)CC[C@]12CO2.C[S+](CC[C@H]([NH3+])C(=O)[O-])C[C@H]1O[C@@H](N2C=NC3=C2N=CN=C3N)[C@H](O)[C@@H]1O>>[H][C@]1([C@@]2(C)O[C@]2([H])CC=C(C)C)[C@H](OC)C(=O)CC[C@]12CO2.NC1=NC=NC2=C1N=CN2[C@@H]1O[C@H](CSCC[C@H]([NH3+])C(=O)[O-])[C@@H](O)[C@H]1O.[H+]
Status: approved, chemically balanced.

Enzymes curated in Swiss-Prot (1 proteins, 1 organisms):
- Aspergillus fumigatus (strain ATCC MYA-4609 / CBS 101355 / FGSC A1100 / Af293) (Neosartorya fumigata): af390-400 (A0A067Z9B6; physiological direction left-to-right; experimental; PMID:24568283)

Literature: PMID:24568283

Enzyme classification: EC 2.1.1.387, 5-dehydro-6-demethoxy-6-hydroxyfumagillol O-methyltransferase
Cross-references: MetaCyc RXN-23554; KEGG R13123
Rhea entry RHEA:74711.
